Hsd17b11, hydroxysteroid (17-beta) dehydrogenase 11 (Rattus norvegicus)

Lipid-related gene in the LIPID MAPS Proteome Database (LMP013038). Gene ID 289456. UniProt Q6AYS8.

Synonyms: Dhrs8;
Map Location: 14p22
EC Number: 1.1.1.-
Catalytic Activity: Estradiol-17-beta + NAD(P)(+) = estrone + NAD(P)H.
Function: Can convert androstan-3-alpha,17-beta-diol (3-alpha- diol) to androsterone in vitro, suggesting that it may participate in androgen metabolism during steroidogenesis. May act by metabolizing compounds that stimulate steroid synthesis and/or by generating metabolites that inhibit it. Has no activity toward DHEA (dehydroepiandrosterone), or A-dione (4-androste-3,17-dione), and only a slight activity toward testosterone to A-dione (By similarity)
Similarity: Belongs to the short-chain dehydrogenases/reductases (SDR) family. 17-beta-HSD 3 subfamily
Subcellular Location: Secreted .
GO function: steroid dehydrogenase activity (IEA)
GO process: androgen catabolic process (IEA); steroid biosynthetic process (IEA)
GO component: cytoplasm (IEA); extracellular region (IEA); lipid particle (IEA)
Domains: Glucose/ribitol dehydrogenase; NAD(P)-binding domain; Short-chain dehydrogenase/reductase SDR